Possible Homo sapiens genes, matched automatically to the figure's text: FOXO4, FOXO3, PTEN, FOXO1, FOXO6

Caption: Muscle aging is characterized by protein damage and accumulation of cytoplasmic aggregates. Loss of protein homeostasis (proteostasis) associates with the progressive decrease in muscle strength and can affect the lifespan of the organism. Pten/FOXO signaling induces multiple targets, including several folding chaperones and the regulator of protein translation 4E-BP. FOXO/4E-BP activity regulates muscle proteostasis at least in part via the autophagy/lysosome pathway of protein degradation, preserves muscle function, and extends lifespan. In addition, FOXO/4E-BP signaling in muscles decreases feeding behavior that, similar to fasting, results in reduced Insulin release from producing cells. This in turn promotes FOXO and 4E-BP activity in other tissues, preserving proteostasis organism-wide and mitigating systemic aging.
Paper: FOXO/4E-BP Signaling in Drosophila Muscles Regulates Organism-wide Proteostasis During Aging. Fabio Demontis, et al. Cell. ;143(5):813-825. PMC3066043, F7
Pathway figure: FOXO/4E-BP Signaling in Drosophila Muscles Regulates Organism-wide Proteostasis During Aging
